ASAP2 (Homo sapiens): relations recorded in Comparative Toxicogenomics Database
This database curates links between chemicals and genes. Its gene-to-gene pairs are inferred by rule, often only because both genes are linked to the same chemical, so the cited papers may not show a direct effect.

ASAP2 has its expression controlled by ESR2 [PMID 20404318]; TGFB1 [PMID 30165855].
ASAP2 has its state changed by AQP7 [PMID 11972053, 32406909]; AQP9 [PMID 11972053, 19341753, 32406909]; AS3MT [PMID 28537708, 32406909]; CTSL [PMID 23968587, 32406909]; CXCL8 [PMID 25435355, 28238931]; GSTO1 [PMID 16930657, 32406909]; HSPA1A [PMID 25435355, 31730894]; PNP [PMID 12928150, 19248796, 32406909]; SLCO1B1 [PMID 16479312, 32406909].
ASAP2 is affected by (-)-epigallocatechin 3-gallate [PMID 22079256]; 17beta-estradiol [PMID 14699072, 20106945, 20404318, 20660070, 30165855]; 2,3,7,8-tetrachlorodibenzodioxine [PMID 20106945, 21632981]; Aflatoxin B2 alpha [PMID 30157460]; Arsenic [PMID 25304211]; FR900359 [PMID 37730182]; Lactic Acid [PMID 30851411]; acrylamide [PMID 32763439]; aflatoxin B1 [PMID 30157460]; arsenite(3-) [PMID 32406909]; atrazine [PMID 22378314]; benzo[a]pyrene [PMID 19770486, 20064835, 20106945, 21632981, 21871943, 22610609 and 3 more]; benzo[a]pyrene diol epoxide I [PMID 19150397]; benzo[e]pyrene [PMID 30157460]; bicalutamide [PMID 16631469]; bisphenol A [PMID 25047013, 31601247]; caffeine [PMID 35688186]; chromium(6+) [PMID 30690063]; cisplatin [PMID 19561079]; cobalt dichloride [PMID 19376846]; copper(II) sulfate [PMID 19549813]; cyclosporin A [PMID 20106945, 25562108]; fulvestrant [PMID 31601247]; methapyrilene [PMID 30157460]; paracetamol [PMID 29067470].
ASAP2 is affected by phenobarbital [PMID 19159669]; potassium chromate [PMID 22079256, 22714537]; progesterone [PMID 18037150, 19690047, 20660070]; quercetin [PMID 21632981]; sodium arsenite [PMID 28589171]; sunitinib [PMID 31533062]; trichostatin A [PMID 15901671, 24935251]; uranium atom [PMID 15672453]; valproic acid [PMID 15901671, 24935251, 29154799].
ASAP2 is in a complex with G3BP1.